erythritol degradation II

Organisms with evidence: Mycolicibacterium smegmatis, Rhizobium rhizogenes K84, Brucella abortus, Pectobacterium atrosepticum SCRI1043
Source: MetaCyc

Reaction steps:
1. erythritol + NAD+ <=> D-erythrulose + NADH + H+ (EC 1.1.1.M28; RXN-17763)
   enzyme: erythritol dehydrogenase [Mycobacterium smegmatis], encoded by eltD (MSMEG_3265)
2. D-erythrulose + ATP => D-erythrulose 4-phosphate + ADP + H+ (EC 2.7.1.210; RXN-17761)
   enzyme: D-erythrulose kinase [Mycobacterium smegmatis], encoded by derK (MSMEG_3271); cofactors: Mg2+
3. D-erythrulose 4-phosphate <=> D-erythrose 4-phosphate (EC 5.3.1.34; RXN-17762)
   enzyme: D-erythrulose-4-phosphate isomerase [Agrobacterium radiobacter], encoded by derI (Arad_7453)
   enzyme: D-erythrulose-4-phosphate isomerase 1 [Mycobacterium smegmatis], encoded by derI1 (MSMEG_3272)
   enzyme: D-erythrulose 4-phosphate isomerase [Brucella abortus], encoded by eryI (BAB2_0366)
   enzyme: D-erythrulose-4-phosphate isomerase [Pectobacterium atrosepticum SCRI1043], encoded by derI (ECA0863)

Genes (5): eltD, derK, derI, derI1, eryI

Identifier: PWY-7788
Pathway class: Erythritol Degradation
Linked pathways: D-erythrose 4-phosphate -> pentose phosphate pathway (non-oxidative branch) I
Expected taxonomic range: Bacteria
